Causal activity model. Organism: Danio rerio.

1. activity of eif4a3 [PMID 33914867]
   is causally upstream of or within dorsal/ventral axis specification [PMID 33914867]

Gene products: eif4a3

Model: Dorsal/ventral axis formation enabled by eif4a3 Drer